Tetrachlorodibenzodioxin
Chlorocebus aethiops, Comparative Toxicogenomics Database, MeSH D013749

Tetrachlorodibenzodioxin results in increased expression of mRNA:
- CYP1A1 (PMID 15659807)

Interactions in context:
- SB 203580 inhibits the reaction [Tetrachlorodibenzodioxin results in increased expression of CYP1A1 mRNA] (PMID 15659807)
